OR4N3P (Homo sapiens): relations recorded in Comparative Toxicogenomics Database

OR4N3P is affected by benzo[a]pyrene [PMID 27901495].